PLCD1 (phospholipase C, delta 1)
Signalling relations curated in SPIKE. Organism: Homo sapiens.

- Member of: PLC-delta (family)
- Interacts with: TGM2 [PMID 10518533]; KPNB1 [PMID 16115628]